Pathway figure: Basic schematic representation of the cAMP-PKA pathway (green) and three MAPK pathways in Candida albicans which are important for morphogenesis, adaptation to stress and survival
Paper: Protein-Protein Interactions in Candida albicans. Floris Schoeters, et al. Front Microbiol. 2019;10:1792. PMC6693483, F2
Text mining of the figure suggests these Homo sapiens genes: CDC42, TPK1, TF

Caption: Basic schematic representation of the cAMP-PKA pathway (green) and three MAPK pathways in Candida albicans which are important for morphogenesis, adaptation to stress and survival. The cell integrity pathway (also known as PKC pathway) is depicted in orange, the HOG pathway is shown in blue and the CEK1 mediated pathway (also known as SVG pathway) is represented in purple. Pathways depicted here are an oversimplified version. A direct interaction between Msb2 and Cst20 () is for example not depicted here. For a more in depth overview see Refs. (; ; ; ; ; ). Notice also the arrow between Ste11 and Pbs2. In yeast the Sho1 branch plays a role in osmotic stress signaling to Hog1 (). However, in C. albicans this does not seem to be the case as Ssk2 is the only MAPKKK signaling to Hog1 (; ). Arrows in green depict physical interactions between two proteins that have already been demonstrated in C. albicans. Arrows in black are Protein-protein interactions not yet demonstrated in C. albicans. See text for more details.
